DUMP biosynthesis in Rhodococcus erythropolis (strain PR4 / NBRC 100887)

Class: Pyrimidine metabolism

Sub-pathway: dUMP from dCTP
Step 1 of 1: dCTP deaminase, dUMP-forming, gene dcd (RER_12540), UniProt C0ZSY9, EC 3.5.4.30
  dCTP + 2 H2O = dUMP + NH4(+) + diphosphate [RHEA:19205]
  Evidence for the pathway: by sequence model

Sub-pathway: dUMP from dCTP (dUTP route)
Step 2 of 2: Deoxyuridine 5'-triphosphate nucleotidohydrolase, gene dut (RER_28220), UniProt C0ZYU5, EC 3.6.1.23
  dUTP + H2O = dUMP + diphosphate + H(+) [RHEA:10248]
  Cofactors: Mg(2+)
  Function: This enzyme is involved in nucleotide metabolism: it produces dUMP, the immediate precursor of thymidine nucleotides and it decreases the intracellular concentration of dUTP so that uracil cannot be incorporated into DNA.
  Evidence for the pathway: by sequence model
